Kinetic measurements of one enzymatic reaction
Aedes aegypti: kynurenine---oxoglutarate transaminase (EC 2.6.1.7), KAT (Q95VY4). Source: Cysteine and keto acids modulate mosquito kynurenine aminotransferase catalyzed kynurenic acid production (PMID 15556614).
  forward direction; rate law Michaelis-Menten; recombinant; pH 8.5, 45 °C; concentration(Tyrosine) 0.0004 to 0.1 M, concentration(2-Oxobutyrate) 0.01 M, Km(Tyrosine) 0.0009 ± 0.0002 M, kcat 2.317 ± 0.1667 s^-1, concentration(unknown compound) 0.04 mg/ml, kcat/Km(Tyrosine) 2583 M^-1 s^-1

Reaction: 2-Oxobutyrate + Tyrosine <-> Aminobutyrate + Ketoacid (SABIO-RK)